Curated chemical-gene interactions, Comparative Toxicogenomics Database
Organism: Mus musculus

Interactions in context:
- the compound inhibits the reaction [AHR protein promotes the reaction [Benzo(a)pyrene results in increased expression of CYP1B1 mRNA]] (PMID 11577022)
- the compound inhibits the reaction [Tetrachlorodibenzodioxin results in increased activity of CYP1A1 protein] (PMID 18308446)
- the compound inhibits the reaction [Troglitazone results in increased activity of CYP1A1 protein] (PMID 18308446)
- [the compound results in decreased activity of CYP1A1 protein] inhibits the reaction [aristolochic acid I results in increased abundance of [7-(deoxyadenosin-N(6)-yl)aristolactam I co-treated with 7-(deoxyguanosin-N(2)-yl)aristolactam I co-treated with 7-(deoxyadenosin-N(6)--yl)aristolactam II]] (PMID 21932800)

Compound: ellipticine (MeSH C034192)
